# P2Y receptors
Class: G protein-coupled receptor

Members:
P2Y1 receptor: P2RY1 (purinergic receptor P2Y1)
P2Y2 receptor: P2RY2 (purinergic receptor P2Y2)
P2Y4 receptor: P2RY4 (pyrimidinergic receptor P2Y4)
P2Y6 receptor: P2RY6 (pyrimidinergic receptor P2Y6)
P2Y11 receptor: P2RY11 (purinergic receptor P2Y11)
P2Y12 receptor: P2RY12 (purinergic receptor P2Y12)
P2Y13 receptor: P2RY13 (purinergic receptor P2Y13)
P2Y14 receptor: P2RY14 (purinergic receptor P2Y14)